MNXR147790: Deoxyribonucleotide 3'-phosphohydrolase

Reaction: a 2'-deoxyribonucleoside 3'-phosphate (MNXM34215) + H2O (WATER) = Deoxynucleoside (MNXM734512) + phosphate (MNXM9)
Not balanced or not checked.
EC numbers: 3.1.3.34 (deoxynucleotide 3'-phosphatase)

The same reaction in each source database:
- ModelSEED rxn01988 (Deoxyribonucleotide 3'-phosphohydrolase; R02751): H2O + Deoxynucleoside 3'-phosphate = Phosphate + Deoxynucleoside
